# TGA2 regulon

Organism: Arabidopsis thaliana
Source: ATRM (Arabidopsis Transcriptional Regulatory Map)

Activated targets (2):
- PR1 (AT2G14610), pathogenesis-related protein 1: PMID 16824183, 12897257, 10659709, 17369431, 16856987, 19915088, 15821979, 10662863, 17172357, 11489188
- PDF1.2 (AT5G44420), plant defensin 1.2: PMID 14615603, 12615947, 17397508

Regulator gene: AT5G06950, bZIP transcription factor family protein
